Organism: Streptococcus gordonii str. Challis substr. CH1
Source: RegPrecise 3
Regulator type: Transcription factor
Regulation mode: repressor
Size: 4 genes in 1 operons
Method: comparative genomics reconstruction; positions are relative to the first gene's start codon

Regulated operons:
Operon bfrE-bfrF-bfrG-bfrA
  Sites: AAAATGAAACGTTTCAAAAA at -88 (score 6.5); AAAATGAAACGTTTCAAAAA at -30 (score 6.5)
  bfrE (SGO_1305): Fructooligosaccharides ABC transporter, substrate-binding protein
  bfrF (SGO_1304): Fructooligosaccharides ABC transporter, permease protein 1
  bfrG (SGO_1303): Fructooligosaccharides ABC transporter, permease protein 2
  bfrA (SGO_1302): Beta-fructosidases (EC 3.2.1.26)

Regulon: BfrR regulon
Biological process: Fructooligosaccharides utilization
Regulator family: LacI
Regulator locus tag: SGO_1306
Regulog: BfrR - Streptococcaceae
